A drug

Properties:
Formula: C29H26ClFN4O4S
Exact mass: 580.1347
Mol weight: 581.06

Efficacy:
Antineoplastic, Receptor tyrosine kinase inhibitor

Targets:
EGFR
ERBB2 (HER2, CD340)

Pathways of the targets:
MAPK signaling pathway (hsa04010)
ErbB signaling pathway (hsa04012)
Pathways in cancer (hsa05200)
Breast cancer (hsa05224)

Metabolism:
Enzyme: CYP3A4, CYP3A5; CYP2C19, CYP2C8
Transporter: ABCB1, ABCG2

Class:
Antineoplastic
DG01918  Tyrosine kinase inhibitor
DG01917  Receptor tyrosine kinase inhibitor
DG03158  HER2 inhibitor
Metabolizing enzyme substrate
DG02918  CYP2C8 substrate
DG01639  CYP2C19 substrate
DG01633  CYP3A/CYP3A4 substrate
DG02913  CYP3A4 substrate
DG02925  CYP3A5 substrate
Transporter substrate
DG01665  ABCB1 substrate
DG01913  ABCG2 substrate

The drug described above: Lapatinib (INN)
KEGG drug D08108

Classification:
Anatomical Therapeutic Chemical (ATC) classification > L ANTINEOPLASTIC AND IMMUNOMODULATING AGENTS > L01 ANTINEOPLASTIC AGENTS > L01E PROTEIN KINASE INHIBITORS > L01EH Human epidermal growth factor receptor 2 (HER2) tyrosine kinase inhibitors > L01EH01 Lapatinib
Drug groups > Antineoplastic > DG01918  Tyrosine kinase inhibitor > DG01917  Receptor tyrosine kinase inhibitor > DG03158  HER2 inhibitor > DG00715  Lapatinib
Drug groups > Metabolizing enzyme substrate > DG02918  CYP2C8 substrate > DG00715  Lapatinib
Drug groups > Metabolizing enzyme substrate > DG01639  CYP2C19 substrate > DG00715  Lapatinib
Drug groups > Metabolizing enzyme substrate > DG01633  CYP3A/CYP3A4 substrate > DG02913  CYP3A4 substrate > DG00715  Lapatinib
Drug groups > Metabolizing enzyme substrate > DG02925  CYP3A5 substrate > DG00715  Lapatinib
Drug groups > Transporter substrate > DG01665  ABCB1 substrate > DG00715  Lapatinib
Drug groups > Transporter substrate > DG01913  ABCG2 substrate > DG00715  Lapatinib
Target-based classification of drugs > Protein kinases > Receptor tyrosine kinases (RTK) > EGFR family > EGFR
Target-based classification of drugs > Protein kinases > Receptor tyrosine kinases (RTK) > EGFR family > ERBB2 (HER2, CD340)
Drug metabolizing enzymes and transporters [br08309.html] > Drug metabolizing enzymes
Drug metabolizing enzymes and transporters [br08309.html] > Drug transporters

Comment:
ATC code: L01EH01
Chemical structure group: DG00715
Product (DG00715): D04024<JP/US>

Cross-references:
CAS: 231277-92-2
PubChem: 96024798
PDB-CCD: FMM[PDBj]
LigandBox: D08108
NIKKAJI: J1.859.987B
